Operon: tcyP
Organism: Escherichia coli K-12 MG1655
Source: RegulonDB 14.5
Location: 1810934-1812325, forward strand
Promoter sequences: the transcription start is the capital letter

Genes in order:
1. tcyP (b1729): cystine/sulfocysteine:cation symporter

Transcription units:
- tcyP, from promoter tcyPp, start -52 from tcyP, sequence tggaataagcaattccatttgaatataagagccagctcacagttctgttaatcttgcgccAacactatgactgctacgcag; activated by CysB. Strong evidence, PMID 26350134.
